# CRISPR system Cascade subunit CasB
KEGG ortholog K19046
Symbol: casB, cse2

Functional classification:
* KEGG Orthology (KO) > Brite Hierarchies > Protein families: signaling and cellular processes > Prokaryotic defense system
* Prokaryotic defense system > CRISPR-Cas system > Type I CRISPR-Cas system > Subtype I-E factors

Genes in model organisms:
* Escherichia coli K-12 MG1655: casB

References:
* Nam KH et al. Nucleic acid binding surface and dimer interface revealed by CRISPR-associated CasB protein structures. FEBS Lett 586:3956-61 (2012) doi:10.1016/j.febslet.2012.09.041
* Agari Y et al. X-ray crystal structure of a CRISPR-associated protein, Cse2, from Thermus thermophilus HB8. Proteins 73:1063-7 (2008) doi:10.1002/prot.22224
